CAMKK2 (Homo sapiens): relations recorded in PhosphoSitePlus

CAMKK2 controls phosphorylation of PRKAA1 [PMID 8779952, 11018120, 11797013, 12391032, 12944390, 14511394 and 119 more]; PRKAA2 [PMID 8779952, 11018120, 11797013, 12391032, 12413941, 14511394 and 143 more]; SIRT1 [PMID 15302935, 16964243, 17081983, 17924679, 18187866, 18669648 and 46 more].
CAMKK2 has its phosphorylation controlled by DAPK1 [PMID 15209507, 18691976, 20071362, 20097925, 21712546, 22617229 and 11 more]; PRKACA [PMID 15209507, 18691976, 19664994, 20044836, 20058876, 20071362 and 24 more].